Organism: Haemophilus influenzae (strain PittEE)

Sub-pathway: malonyl-CoA from acetyl-CoA
Step 1 of 1: Acetyl-coenzyme A carboxylase carboxyl transferase subunit alpha, gene accA (CGSHiEE_00965), UniProt A5UA82, EC 2.1.3.15
  N(6)-carboxybiotinyl-L-lysyl-[protein] + acetyl-CoA = N(6)-biotinyl-L-lysyl-[protein] + malonyl-CoA [RHEA:54728]
  Location: Cytoplasm
  Evidence for the pathway: by sequence model
Step 1 of 1: Acetyl-coenzyme A carboxylase carboxyl transferase subunit beta, gene accD (CGSHiEE_04050), UniProt A5UBS0, EC 2.1.3.15
  N(6)-carboxybiotinyl-L-lysyl-[protein] + acetyl-CoA = N(6)-biotinyl-L-lysyl-[protein] + malonyl-CoA [RHEA:54728]
  Cofactors: Zn(2+)
  Location: Cytoplasm
  Function: Component of the acetyl coenzyme A carboxylase (ACC) complex. Biotin carboxylase (BC) catalyzes the carboxylation of biotin on its carrier protein (BCCP) and then the CO(2) group is transferred by the transcarboxylase to acetyl-CoA to form malonyl-CoA.
  Evidence for the pathway: by sequence model

Pathway: malonyl-CoA biosynthesis (lipid metabolism) in Haemophilus influenzae (strain PittEE).
